# SLC8B1
Organism: Homo sapiens
Identifier: Q6J4K2
Protein name: Mitochondrial sodium/calcium exchanger protein

Regulation collected from pathway and interaction resources:
1. PRKACA (cAMP-dependent protein kinase catalytic subunit alpha) activates SLC8B1 [PhosphoSite, SIGNOR, iPTMnet; PMID 26440884, 36476859]
2. Phosphorylation at Ser258 by PRKACA [PhosphoSite, SIGNOR; PMID 36476859]

Intercellular roles and location: intracellular, plasma membrane transmembrane, receptor, transmembrane, transporter